ZBP1-mediated necroptosis (Human).
Organism: Homo sapiens
Type: Gene Ontology causal activity model

Activities in causal order:
1. left-handed Z-RNA immune receptor activity, enabled by ZBP1 [GO_REF:0000024]
   input: RIPK3 [GO_REF:0000024]
   occurs in: cytoplasm [PMID 16876127]
   part of: necroptotic signaling pathway [PMID 32200799]
   directly positively regulates (+) step 2 (RIPK3 protein serine/threonine kinase activity) [GO_REF:0000024]

2. protein serine/threonine kinase activity, enabled by RIPK3 [PMID 37884510]
   input: MLKL [PMID 37884510]
   occurs in: cytosol [PMID 22265413]
   part of: necroptotic signaling pathway [PMID 37884510]
   directly positively regulates (+) step 3 (MLKL wide pore channel activity) [PMID 37884510]

3. wide pore channel activity, enabled by MLKL [PMID 24703947]
   occurs in: plasma membrane [PMID 24703947]
   part of: execution phase of necroptosis [PMID 24703947]
   is causally upstream of, positive effect (+) step 5 (SIGLEC12 membrane destabilizing activity) [PMID 41225007]

4. serine-type endopeptidase activity, enabled by TMPRSS4 [PMID 41225007]
   input: SIGLEC12 [PMID 41225007]
   part of: protein maturation (part of positive regulation of necroptotic process) [PMID 41225007]
   directly positively regulates (+) step 5 (SIGLEC12 membrane destabilizing activity) [PMID 41225007]

5. membrane destabilizing activity, enabled by SIGLEC12 [PMID 41225007]
   occurs in: plasma membrane [PMID 41225007]
   part of: execution phase of necroptosis [PMID 41225007]

Gene products: MLKL, RIPK3, SIGLEC12, TMPRSS4, ZBP1